1-acyl-sn-glycero-3-phosphoglycerol (n-C16:0) (cpd26434) in ModelSEED biochemistry

formula C22H44O9P, charge -1, mass 484.0; SMILES CCCCCCCCCCCCCCCC(=O)OC[C@@H](O)COP(=O)([O-])OC[C@@H](O)CO; InChIKey BVJSKAUUFXBDOB-LEWJYISDSA-M

Synonyms: (2S)-2,3-dihydroxypropyl (2R)-2-hydroxy-3-(palmitoyloxy)propyl phosphate; (2S)-2,3-dihydroxypropyl (2R)-3-(hexadecanoyloxy)-2-hydroxypropyl phosphate; 1-hexadecanoyl-sn-glycero-3-phospho-(1'-sn-glycerol); 1-hexadecanoyl-sn-glycero-3-phospho-(1'-sn-glycerol)(1-); 1-hexadecanoyl-sn-lysophosphatidylglycerol(1-); 1-palmitoyl-sn-glycero-3-phospho-(1'-sn-glycerol)(1-); LPG 16:0(1-); PG(16:0/0:0)(1-)

MetaCyc CPD0-2162; ChEBI 75158

Formed in:
- H2O + 1-hexadecanoyl-2-(9Z-octadecenoyl)-sn-glycero-3-phospho-(1'-sn-glycerol) => H+ + Oleate + 1-acyl-sn-glycero-3-phosphoglycerol (n-C16:0) (rxn51278)
- 1-Palmitoylglycerophosphocholine + 1-hexadecanoyl-2-(9Z,12Z-octadecadienoyl)-sn-glycero-3-phospho-(1'-sn-glycerol) <=> 1-16:0-2-18:2-phosphatidylcholine + 1-acyl-sn-glycero-3-phosphoglycerol (n-C16:0) (rxn51804)
- H2O + 1,2-dihexadecanoyl-sn-glycero-3-phospho-(1'-sn-glycerol) => H+ + Palmitate + 1-acyl-sn-glycero-3-phosphoglycerol (n-C16:0) (rxn52092)
- 1-Acyl-sn-glycerol 3-phosphate + 1-hexadecanoyl-2-(9Z,12Z-octadecadienoyl)-sn-glycero-3-phospho-(1'-sn-glycerol) <=> 1-(9Z-octadecenoyl)-2-(9Z, 12Z-octadecadienoyl)-sn-glycero-3-phosphate + 1-acyl-sn-glycero-3-phosphoglycerol (n-C16:0) (rxn56387)
Consumed in:
- Palmitoyl-CoA + 1-acyl-sn-glycero-3-phosphoglycerol (n-C16:0) <=> CoA + 1,2-dihexadecanoyl-sn-glycero-3-phospho-(1'-sn-glycerol) (rxn50429)
- strcoa + 1-acyl-sn-glycero-3-phosphoglycerol (n-C16:0) <=> CoA + 1-hexadecanoyl-2-octadecanoyl-sn-glycero-3-phospho-(1'-sn-glycerol) (rxn50438)
- Oleoyl-CoA + 1-acyl-sn-glycero-3-phosphoglycerol (n-C16:0) <=> CoA + 1-hexadecanoyl-2-(9Z-octadecenoyl)-sn-glycero-3-phospho-(1'-sn-glycerol) (rxn50439)
- Linoleoyl-CoA + 1-acyl-sn-glycero-3-phosphoglycerol (n-C16:0) <=> CoA + 1-hexadecanoyl-2-(9Z,12Z-octadecadienoyl)-sn-glycero-3-phospho-(1'-sn-glycerol) (rxn50440)
- Lauroyl-CoA + 1-acyl-sn-glycero-3-phosphoglycerol (n-C16:0) <=> CoA + 1-hexadecanoyl-2-dodecanoyl-sn-glycero-3-phospho-(1'-sn-glycerol) (rxn51113)